coniferyl alcohol radical (cpd35693) in ModelSEED biochemistry

formula C10H11O3, charge 0, mass 179.195; SMILES COC1=C/C(=C/[CH]CO)C=CC1=O; InChIKey ORAJWSYKRGVTDP-UHFFFAOYSA-N

MetaCyc CPD-18761

Formed in:
- H2O2 + 2 Coniferol => 2 H2O + 2 coniferyl alcohol radical (rxn42531)
- O2 + 4 Coniferol => 2 H2O + 4 coniferyl alcohol radical (rxn44807)
Consumed in:
- 2 coniferyl alcohol radical <=> Pinoresinol (rxn42223)
- 2 coniferyl alcohol radical <=> (+)-Pinoresinol (rxn45191)